Pathway figure: Flow chart of multi-scale agent-based cancer modeling
Paper: Multi-scale agent-based brain cancer modeling and prediction of TKI treatment response: Incorporating EGFR signaling pathway and angiogenesis. Xiaoqiang Sun, et al. BMC Bioinformatics. 2012;13:218-218. PMC3487967, F1
Text mining of the figure suggests these Homo sapiens genes: EGFR, TGFA, VEGFA, VEGFB, VEGFC, VEGFD, PGF, KAT5, METTL8, ITFG1, TIPRL

Caption: Flow chart of multi-scale agent-based cancer modeling. The model encompasses four biological scales: the molecular scale, the cellular scale, the micro-environmental scale and the tissue scale. The molecular scale consists of the EGFR signaling and cell cycle pathways (Figure ). The cellular scale simulates the phenotypic switch of the tumor cells as determined by the molecular scale, the cell-cell and the cell-microenvironment interactions (Figure ). The micro-environmental scale provides a connection between the micro-vasculature (angiogenesis) and the tumor cells. Tumor cells consume glucose and oxygen nutrients. The tumor growth factor alpha (TGFα) secreted by tumor cells triggers the EGFR signaling pathway, which in turn determines cell’s phenotype switch. Oxygen plays an important role in the cell cycle during the proliferation phase. The VEGF secreted by the tumor cells induces angiogenesis. The tissue scale focuses on angiogenesis (Figure ). Blood vessel sprouts migrate and branch via tip endothelial cells' migration in response to VEGF chemotaxis and fibronectin haptotaxis.
